Pathway figure: Schematic representations of the gene regulatory pathway controlled by Oc factors in the chordate retina
Paper: Onecut Regulates Core Components of the Molecular Machinery for Neurotransmission in Photoreceptor Differentiation. Quirino Attilio Vassalli, et al. Front Cell Dev Biol. 2021;9:602450. PMC8012850, Figure 6
Text mining of the figure suggests these Homo sapiens genes: PROX1, CPLX2, SCGN, SLC7A14, TMTC2, CACNA2D3, GABRA6, GABRA2, LHX5, PAX7, PAX3, MAK, PDE6D, PAX6, FOXN4, THRB, NRL, RXRG

Caption: Schematic representations of the gene regulatory pathway controlled by Oc factors in the chordate retina. (A) Oc gene network in Ciona PRC differentiation where only genes with a corresponding vertebrate ortholog/paralog are reported. (B) Oc gene network in chordate retina obtained by comparing the Ciona and vertebrate Oc target genes. Arrows within the gene network solely represent our current understanding of network relationships and do not imply genetic mechanisms such as direct or indirect transcriptional regulation. Oc-activated targets are on the left, repressed ones on the right.
